# Module M20.19: regulation of polysaccharide biosynthetic process

Organism: Pseudomonas aeruginosa PAO1
Source: Abasy Atlas
Method: natural decomposition of the regulatory network into locally independent modules

Genes:
- algW: AlgW protein
- mucA: anti-sigma factor MucA

Enriched processes: regulation of polysaccharide biosynthetic process (GO:0032885, q = 3.4e-02); regulation of nucleic acid-templated transcription (GO:1903506, q = 3.4e-02)
